MNXR170732: reaction in the MetaNetX namespace

Reaction: hederagenin + oxidized [NADPH--hemoprotein reductase] + H2O = reduced [NADPH--hemoprotein reductase] + oleanolate + O2
Not balanced or not checked.
Compounds:
- hederagenin (MNXM105510; chebi:140466), C30H47O4, charge -1, SMILES CC1(C)CC[C@]2(C(=O)[O-])CC[C@]3(C)C(=CC[C@@H]4[C@@]5(C)CC[C@H](O)[C@@](C)(CO)[C@@H]5CC[C@]43C)[C@@H]2C1
- oxidized [NADPH--hemoprotein reductase] (MNXM1090406; rheaG:11965)
- H2O (WATER; mnx:WATER), H2O, charge 0, SMILES [H]O[H]
- reduced [NADPH--hemoprotein reductase] (MNXM1090405; rheaG:11964)
- oleanolate (MNXM20060; chebi:82828), C30H47O3, charge -1, SMILES CC1(C)CC[C@]2(C(=O)[O-])CC[C@]3(C)C(=CC[C@@H]4[C@@]5(C)CC[C@H](O)C(C)(C)[C@@H]5CC[C@]43C)[C@@H]2C1
- O2 (MNXM735438; chebi:15379), O2, charge 0, SMILES O=O

The same reaction in each source database:
- Rhea 56488: oleanolate + reduced [NADPH--hemoprotein reductase] + O2 = hederagenin + oxidized [NADPH--hemoprotein reductase] + H2O + H(+)
